Schematic model of the mechanism of miR-218 in PTC.Abbreviation: PTC, papillary thyroid cancer
miR-218 overexpression suppresses tumorigenesis of papillary thyroid cancer via inactivation of PTEN/PI3K/AKT pathway by targeting Runx2. Mingkun Han, et al. Onco Targets Ther. 2018;11:6305-6316. PMC6167989, F8

A schematic model of the mechanism of miR-218 in PTC.Abbreviation: PTC, papillary thyroid cancer.
